MNXR186548: syn-pimaradiene 3-monooxygenase

Reaction: 9beta-pimara-7,15-diene (MNXM1807) + Reduced flavin (MNXM728242) + O2 (MNXM735438) = Flavin (MNXM729101) + 9beta-pimara-7,15-diene-3beta-ol (MNXM745661) + H2O (WATER)
Not balanced or not checked.
EC numbers: 1.14.14.68 (syn-pimaradiene 3-monooxygenase)

The same reaction in each source database:
- ModelSEED rxn45862: O2 + 9beta-Pimara-7,15-diene + Reduced flavin = H2O + H+ + Flavin + 9beta-pimara-7,15-diene-3beta-ol
